MNXR157758: GLCNACPT dolp11

Reaction: Dolichol(11subunits)phosphate (MNXM1092916) + UDP-N-acetyl-alpha-D-glucosamine (MNXM1104529) = N-Acetyl-D-glucosaminyl diphosphodolichol(11) (MNXM1093423) + UMP (MNXM1104823)
Not balanced or not checked.
Compounds:
- Dolichol(11subunits)phosphate (MNXM1092916; biggM:dolp11)
- UDP-N-acetyl-alpha-D-glucosamine (MNXM1104529; chebi:57705), C17H25N3O17P2, charge -2, SMILES CC(=O)N[C@H]1[C@@H](OP(=O)([O-])OP(=O)([O-])OC[C@H]2O[C@@H](N3C=CC(=O)NC3=O)[C@H](O)[C@@H]2O)O[C@H](CO)[C@@H](O)[C@@H]1O
- N-Acetyl-D-glucosaminyl diphosphodolichol(11) (MNXM1093423; biggM:naglc2p_L_dolp11)
- UMP (MNXM1104823; chebi:57865), C9H11N2O9P, charge -2, SMILES O=C1C=CN([C@@H]2O[C@H](COP(=O)([O-])[O-])[C@@H](O)[C@H]2O)C(=O)N1

The same reaction in each source database:
- BiGG GLCNACPT_dolp11 (GLCNACPT dolp11): UMP C9H11N2O9P + N-Acetyl-D-glucosaminyl diphosphodolichol(11) = UDP-N-acetyl-D-glucosamine + Dolichol(11subunits)phosphate
